S-adenosyl-L-methionine biosynthesis in Neisseria meningitidis serogroup A / serotype 4A (strain DSM 15465 / Z2491)

Class: Amino-acid biosynthesis

Sub-pathway: S-adenosyl-L-methionine from L-methionine
Step 1 of 1: S-adenosylmethionine synthase, gene metK (NMA0663), UniProt Q9JVV6, EC 2.5.1.6
  L-methionine + ATP + H2O = S-adenosyl-L-methionine + phosphate + diphosphate [RHEA:21080]
  Cofactors: Mg(2+), K(+)
  Location: Cytoplasm
  Evidence for the pathway: by sequence model
